A glycan

## Properties
  Mass: 2444.2
  Composition: (Gal)3 (GlcNAc)5 (LFuc)1 (Man)3 (Neu5Ac)1

The glycan described above: (Gal)3 (GlcNAc)5 (LFuc)1 (Man)3 (Neu5Ac)1
KEGG glycan G03785

## Cross-references
  CCSD
  GlyTouCan: G19053XS
  JCGGDB: JCGG-STR010454
